Organism: Homo sapiens
Source: CORUM
Cell line: HEK293 cells
Purification: confocal microscopy
Reference: PMID 24803432

Subunits (5):
- NLRC4 (NLR family CARD domain containing 4): NLR family CARD domain-containing protein 4
- NLRP3 (NLR family pyrin domain containing 3): NACHT, LRR and PYD domains-containing protein 3
- CASP1 (caspase 1): Caspase-1
- PYCARD (PYD and CARD domain containing): Apoptosis-associated speck-like protein containing a CARD
- CASP8 (caspase 8): Caspase-8

Complex: NLRP3-NLRC4 inflammasome
Salmonella enterica serovar typhimurium simultaneously activates at least two NLRs, NLRC4 and NLRP3, resulting in the formation of the CASP1-CASP8-ASC-NLRC4-NLRC3 inflammasome that drives protective inflammatory responses in the host. In this complex ASC forms a large external ring with the NLRs (NLRP3, NLRC4) and caspases (CASP1, CASP8) located internally.
Synonyms: CASP1-CASP8-ASC-NLRC4-NLRP3 inflammasome
Functions: pattern recognition receptor signaling pathway; positive regulation of interleukin-1 beta production; defense response to bacterium; regulation of apoptotic process; innate immune response; regulation of inflammatory response; canonical inflammasome complex; cytokine precursor processing
